Pathway: oxidative phosphorylation
Organism: Strigomonas oncopelti (Parasitic flagellate) (Crithidia oncopelti)

Class: Energy metabolism

Member: Cytochrome c oxidase subunit 1, gene COI, UniProt P98003, EC 7.1.1.9
  4 Fe(II)-[cytochrome c] + O2 + 8 H(+)(in) => 4 Fe(III)-[cytochrome c] + 2 H2O + 4 H(+)(out) [RHEA:11436]
  Cofactors: heme, Cu cation
  Location: Mitochondrion inner membrane; Multi-pass membrane protein
  Function: Component of the cytochrome c oxidase, the last enzyme in the mitochondrial electron transport chain which drives oxidative phosphorylation. The respiratory chain contains 3 multisubunit complexes succinate dehydrogenase (complex II, CII), ubiquinol-cytochrome c oxidoreductase (cytochrome b-c1 complex, complex III, CIII) and cytochrome c oxidase (complex IV, CIV), that cooperate to transfer electrons derived from NADH and succinate to molecular oxygen, creating an electrochemical gradient over the inner membrane that drives transmembrane transport and the ATP synthase. Cytochrome c oxidase is the component of the respiratory chain that catalyzes the reduction of oxygen to water. Electrons originating from reduced cytochrome c in the intermembrane space (IMS) are transferred via the dinuclear copper A center (CU(A)) of subunit 2 and heme A of subunit 1 to the active site in subunit 1, a binuclear center (BNC) formed by heme A3 and copper B (CU(B)). The BNC reduces molecular oxygen to 2 water molecules using 4 electrons from cytochrome c in the IMS and 4 protons from the mitochondrial matrix.
  Evidence for the pathway: by similarity
